Automatic matches of the figure's words to Homo sapiens gene names (unchecked): PI3, PTEN, MTOR, PDK1, TSC1, TSC2, RHEB, RHO, RAC1, EIF4E
Automatic matches of the figure's words to Mus musculus gene names (unchecked): Pten, Mtor, Pdk1, Mlst8, Rictor, Tsc1, Tsc2, Rheb, Rho, Rac1, Eif4e

Caption: Schematic of IGF-I activation of a signaling pathway to mTOR. mTOR protein exists in two distinct complexes, mTORC1 and mTORC2. mTORC1, which receives input from several upstream pathways, including PI3K/Akt, TSC1/TSC2, and AMPK, phosphorylates downstream effectors S6K and 4EBP1 and regulates ribosome biogenesis, cell growth, autophagy, cell motility and metabolism. mTORC2 phosphorylates Akt at Ser473 and regulates the actin cytoskeleton and cell motility. Arrows represent activation, whereas bars represent inhibition.
Paper: mTOR SIGNALING IN CANCER CELL MOTILITY AND TUMOR METASTASIS. Hongyu Zhou, et al. Crit Rev Eukaryot Gene Expr. ;20(1):1-16. PMC2883790, F2
Pathway figure: IGF-I activation of a signaling pathway to mTOR
